L-histidine biosynthesis in Acinetobacter baylyi ADP1
Subsystem of OptFlux repository model iAbaylyiV4, a genome-scale metabolic model of Acinetobacter baylyi ADP1. It holds 10 reactions and 9 genes.
The model file names no subsystems; reactions are grouped by the subsystem or pathway that their identifiers have in BiGG, VMH, KEGG or MetaCyc, so a group may be only a fragment of its pathway.

reaction | equation | compartment | EC | gene rule | PMID
atp phosphoribosyltransferase | prpp + atp ⇌ phosphoribosyl-atp + pyrophosphate | cytosol | - | hisG and ACIAD_RS05780 | -
phosphoribosyl-atp pyrophosphatase | phosphoribosyl-atp + h2o → pyrophosphate + phosphoribosyl-amp | cytosol | - | hisIE | -
phosphoribosyl-amp cyclohydrolase | phosphoribosyl-amp + h2o → phosphoribosylformiminoaicar-phosphate | cytosol | - | hisIE | -
n-(5'-phospho-d-ribosylformimino)-5-amino-1-(5''-phosphoribosyl)-4- imidazole carboxamide isomerase | phosphoribosylformiminoaicar-phosphate → phosphoribulosylformimino-aicar-p | cytosol | - | hisA | -
imidazole glycerol phosphate synthase | l-glutamine + phosphoribulosylformimino-aicar-p → aicar + l-glutamate + d-erythro-imidazole-glycerol-phosphate | cytosol | - | hisF and hisH | -
imidazoleglycerol-phosphate dehydratase | d-erythro-imidazole-glycerol-phosphate → h2o + imidazole acetol-phosphate | cytosol | - | hisB | -
histidinol-phosphate aminotransferase | l-glutamate + imidazole acetol-phosphate ⇌ 2-oxoglutarate + l-histidinol-phosphate | cytosol | - | hisC | -
histidinol-phosphatase | l-histidinol-phosphate + h2o → phosphate + histidinol | cytosol | - | - | -
histidinol dehydrogenase | histidinol + nad → histidinal + nadh | cytosol | - | hisD | -
histidinol dehydrogenase | histidinal + nad + h2o → l-histidine + nadh | cytosol | - | hisD | -

Genes: hisIE, hisD, hisA, hisG, ACIAD_RS05780, hisC, hisF, hisH, hisB